Reaction catalysed:
- N-formyl-L-glutamate + H2O = formate + L-glutamate
Rhea reactions: N-formyl-L-glutamate + H2O = formate + L-glutamate (RHEA:12476)
Pathways recorded on its proteins:
- Amino-acid degradation; L-histidine degradation into L-glutamate; L-glutamate from N-formimidoyl-L-glutamate (deiminase route) (2)

Swiss-Prot proteins (2 in 2 organisms):
- Pseudomonas aeruginosa (strain ATCC 15692 / DSM 22644 / CIP 104116 / JCM 14847 / LMG 12228 / 1C / PRS 101 / PAO1): hutG (Q9HU92)
- Pseudomonas putida (Arthrobacter siderocapsulatus): hutG (O31201)

This is EC 3.5.1.68, N-formylglutamate deformylase.
Other names: beta-citryl-L-glutamate hydrolase
Class: Hydrolases (EC 3.-.-.-) > Acting on carbon-nitrogen bonds, other than peptide bonds (EC 3.5.-.-) > In linear amides (EC 3.5.1.-)
Comments:
- The animal enzyme also acts on beta-citryl-L-glutamate and beta-citryl-L-glutamine.
